NLRP3 inflammasome activation and cell death
NLRP3 inflammasome activation and cell death. Yi Huang, et al. Cell Mol Immunol. 2021 Sep;18(9):2114-2127. PMC8429580, F2

The regulation of NLRP3 inflammasome activation by apoptotic effectors. (Left) Several intrinsic apoptotic effectors regulate NLRP3 inflammasome activation through different signaling pathways. BAX and BAK, two important intrinsic apoptotic effectors, induce NLRP3 inflammasome activation by promoting oxidized mitochondrial DNA (mtDNA) release and caspase-3/7-dependent K+ efflux in the context of severe fever with thrombocytopenia syndrome (SFTS) virus (SFTSV) infection, DNA damage, chemotherapy, or cellular stress. Cytochrome c, which is released from the inner mitochondrial membrane, impairs inflammasome activation by binding to the LRR domain of NLRP3 and reduces the interactions between NLRP3 and NEK7. Bcl-2, an antiapoptotic protein located in the outer mitochondrial membrane, restrains NLRP3 inflammasome activation by inhibiting Bax- and BAK-mediated mitochondrial homeostasis and VDAC activity upon Zika Virus infection or classical agonist stimulation. (Right) The extrinsic apoptosis pathway is triggered by various transmembrane receptors, many of which have been reported to regulate NLRP3 inflammasome activation. Cellular FADD-like IL-1β-converting enzyme (FLICE)-inhibitory protein (c-FLIP) is an antiapoptotic regulator that promotes NLRP3 inflammasome activation by binding to NLRP3 and pro-caspase-1 in a caspase-8-independent manner. FADD promotes inflammasome activation by inducing the transcription of NLRP3 and pro-IL-1β, as well as caspase-8. Caspase-8, an important effector of apoptosis, regulates NLRP3 inflammasome activation through multiple pathways, directly cleaves IL-1β as well as the channel-forming glycoprotein pannexin-1 to induce K+ efflux, and mediates the transcription of NLRP3 and pro-IL-1β during priming. Other caspases, such as caspase-3, -6, -7, and -9 promote NLRP3 inflammasome activation by inducing cell death and K+ efflux

Automatic matches of the figure's words to Homo sapiens gene names (unchecked): BAX, NLRP3, BID, FAS, FADD, GSDMD, GSDME, TNF, TRAF2, TRAF5, TRADD, TLR4, MYD88
